adenosine-3',5'-cyclic phosphorothioate
Oryctolagus cuniculus, Comparative Toxicogenomics Database, MeSH C016957

Interactions in context:
- adenosine-3',5'-cyclic phosphorothioate inhibits the reaction [[Histamine results in increased abundance of Cyclic AMP] which results in decreased expression of NPPA protein] (PMID 18977371)
